# Dasytrichone
KEGG compound C10035

## Properties
  Formula: C18H16O4
  Exact mass: 296.1049
  Mol weight: 296.32

## Classification
  Lipids > PK  Polyketides > PK12 Flavonoids > PK1211 Flavones and Flavonols
  Phytochemical compounds > Flavonoids > Flavonoids > Flavones

## Cross-references
  CAS: 151655-69-5
  PubChem: 12221
  ChEBI: 4327
  LIPIDMAPS: LMPK12111508
  KNApSAcK: C00001035
  J-GLOBAL: J2.771.611C
